# arthrofactin-type cyclic lipopeptide synthetase C
KEGG ortholog K15660
Symbol: ofaC, arfC

Functional classification:
* KEGG Orthology (KO) > Brite Hierarchies > Protein families: metabolism > Polyketide biosynthesis proteins
* Polyketide biosynthesis proteins > Nonribosomal peptide synthetase (NRPS) > Linear NRPS > Arthrofactin type cyclic lipopeptide synthetase

References:
* Roongsawang N et al. Cloning and characterization of the gene cluster encoding arthrofactin synthetase from Pseudomonas sp. MIS38. Chem Biol 10:869-80 (2003) doi:10.1016/j.chembiol.2003.09.004
* Balibar CJ et al. Generation of D amino acid residues in assembly of arthrofactin by dual condensation/epimerization domains. Chem Biol 12:1189-200 (2005) doi:10.1016/j.chembiol.2005.08.010
* Dubern JF et al. Genetic and functional characterization of the gene cluster directing the biosynthesis of putisolvin I and II in Pseudomonas putida strain PCL1445. Microbiology 154:2070-83 (2008) doi:10.1099/mic.0.2008/016444-0
* Gross H et al. The genomisotopic approach: a systematic method to isolate products of orphan biosynthetic gene clusters. Chem Biol 14:53-63 (2007) doi:10.1016/j.chembiol.2006.11.007
